Organism: Burkholderia pseudomallei (strain K96243)

Sub-pathway: heme O from protoheme
Step 1 of 1: Protoheme IX farnesyltransferase, gene ctaB (BPSL0462), UniProt Q63XS7, EC 2.5.1.141
  heme b + (2E,6E)-farnesyl diphosphate + H2O = Fe(II)-heme o + diphosphate [RHEA:28070]
  Location: Cell inner membrane; Multi-pass membrane protein
  Evidence for the pathway: by sequence model

Pathway: heme O biosynthesis (porphyrin-containing compound metabolism) in Burkholderia pseudomallei (strain K96243).
